Reaction: L-alanine + ATP + a jasmonate = diphosphate + H(+) + AMP + (+)-7-epi-jasmonoyl-L-alanine
Mass and charge balanced.

The same reaction in each source database:
- MetaCyc: a jasmonate + L-alanine + ATP => a jasmonoyl-L-alanine + AMP + diphosphate + H+

Names: jasmonoyl--L-amino acid ligase
EC numbers: 6.3.2.52 (jasmonoyl--L-amino acid ligase)
Source identifiers: MetaCyc RXN-18473
MetaNetX MNXR163953
